Curated chemical-gene interactions, Comparative Toxicogenomics Database
Organism: organism not stated

The compound affects the activity of protein:
- HTR2C (PMID 17105947)

Compound: Serotonin Agents (MeSH D018490)
